LSM8 (SGD:S000003783)
GO-CAM causal activity model. Organism: Saccharomyces cerevisiae S288C.

Annotated activities:
- LSM8 acts in mRNA splicing, via spliceosome [mutant phenotype: PMID 10428970]
Other statements:
- LSM8 (contributes to RNA binding) [direct assay: PMID 10369684]
- LSM8 (located in nucleolus) [direct assay: PMID 18029398]
- LSM8 (located in nucleus) [direct assay: PMID 12730603]
- LSM8 (part of U4/U6 x U5 tri-snRNP complex) [direct assay: PMID 10377396]
- LSM8 (part of U6 snRNP) [direct assay: PMID 11720284]